Enzyme: N-acetyl-beta-alanine deacetylase
EC 3.5.1.21
Class: Hydrolases > Acting on carbon-nitrogen bonds, other than peptide bonds > In linear amides
Systematic name: N-acetyl-beta-alanine amidohydrolase

[Reaction]
  N-acetyl-beta-alanine + H2O = acetate + beta-alanine

[Reactions in KEGG]
  N-Acetyl-beta-alanine + H2O <=> Acetate + beta-Alanine (R00909)

[Substrates]
  N-acetyl-beta-alanine; H2O

[Products]
  acetate; beta-alanine

[Pathways]
  beta-Alanine metabolism (map00410)

[History]
  EC 3.5.1.21 created 1972

[References]
  Fujimoto D et al. N-Acetyl-beta-alanine deacetylase in hog kidney. Biochim Biophys Acta 167:407-413 (1968)
